Pathway figure: Glycolysis metabolic pathway
Paper: The application of selective reaction monitoring confirms dysregulation of glycolysis in a preclinical model of schizophrenia. Daniel Martins-de-Souza, et al. BMC Res Notes. 2012;5:146-146. PMC3359223, F1
Text mining of the figure suggests these Homo sapiens genes: ALDOC, TPI1, GAPDH, PGK1, PGAM1, ENO2, DLD

Caption: Glycolysis metabolic pathway. The differentially expressed enzymes and metabolites revealed by proteomics in post-mortem human brains from schizophrenia patients are contrasted in black (by KEGG - http://www.genome.jp/kegg).
